Possible Homo sapiens genes, matched automatically to the figure's text: APC, IFNG, TAM, TLR4
Possible Mus musculus genes, matched automatically to the figure's text: Tme, Apc, nt, Ifng, Tlr4

Caption: (A) Resting natural killer (NK) cells become active in the presence of IL-12, IL-15, and IL-18 and express more T cell immunoglobulin and mucin-containing protein 3 (TIM3). In active NK cells, TIM3/Galectin 9 (Gal9) binding enhances interferon γ (IFNγ) secretion. After migration to the tumor microenvironment (TME), NK cells are exposed to high levels of Gal9 which leads to their exhaustion.(B) Active monocytes (Mo) express a high number of TIM3 receptors. The TIM3/Gal9 interaction inhibits the Lipopolysaccharide (LPS)/Toll like receptor 4 (TLR4) pathway and decreases the secretion of TNFα. (C) Macrophages (Mφ) in the TME overexpress TIM3. Macrophages are polarized to M1 and M2 phenotypes. M1 macrophages are pro-inflammatory and express a low level of TIM3. M1 macrophages can migrate to the TME and may transform to M2 macrophages. M2 macrophages are anti-inflammatory and express high levels of TIM3. TIM3/Gal9 binding in M2 macrophages inhibits LPS/TLR4 pathway and decreases the production of inflammatory cytokines like Tumor Necrosis Factor α (TNFα), interleukin-6 (IL-6), and IL-12. After migrating to the TME, M2 macrophages overexpress TIM3, and the TIM3/Gal9 binding leads to the inhibition of the LPS/TLR4 pathway to suppress the immune response. (D) Mature DCs express a high level of TIM3, and the TIM3/Gal9 binding synergizes with the LPS/TLR4 pathway which produces TNFα. In Dendritic cells (DCs) within the TME, the TIM3/Gal9 interaction suppresses CXCL9 expression, thus inhibiting innate immunity and promote tumor growth.
Paper: The TIM3/Gal9 Signaling Pathway: An Emerging Target for Cancer Immunotherapy. Sashi Kandel, et al. Cancer Lett. ;510:67-78. PMC8168453, F4
Pathway figure: Schematics of the TIM3/Gal9 pathway in innate immune cells
